(8S,9R)-epoxy-(5Z,11Z,14Z)-eicosatrienoate + H2O = (8R,9R)-dihydroxy-(5Z,11Z,14Z)-eicosatrienoate
Rhea reaction RHEA:54016

Participants:
- (8S,9R)-epoxy-(5Z,11Z,14Z)-eicosatrienoate [(8S,9R)-EET(1−)]: CHEBI:131974; formula C20H31O3, charge -1; SMILES CCCCC/C=C\C/C=C\C[C@H]1O[C@H]1C/C=C\CCCC(=O)[O-]
- H2O [water]: CHEBI:15377; formula H2O, charge 0; SMILES O
- (8R,9R)-dihydroxy-(5Z,11Z,14Z)-eicosatrienoate [(5Z,8R,9R,11Z,14Z)-8,9-dihydroxyicosatrienoate]: CHEBI:138008; formula C20H33O4, charge -1; SMILES CCCCC/C=C\C/C=C\C[C@@H](O)[C@H](O)C/C=C\CCCC(=O)[O-]
Reaction SMILES (left to right): CCCCC/C=C\C/C=C\C[C@H]1O[C@H]1C/C=C\CCCC(=O)[O-].[H]O[H]>>CCCCC/C=C\C/C=C\C[C@@H](O)[C@H](O)C/C=C\CCCC(=O)[O-]
Status: approved, chemically balanced.
Gene Ontology function: GO:0004301 epoxide hydrolase activity
Specific form of: 8,9-epoxy-(5Z,11Z,14Z)-eicosatrienoate + H2O = 8,9-dihydroxy-(5Z,11Z,14Z)-eicosatrienoate (RHEA:44048)

Enzymes curated in Swiss-Prot (3 proteins, 3 organisms):
- Mus musculus (Mouse): Ephx2, Bifunctional epoxide hydrolase 2 (P34914; physiological direction left-to-right; experimental; PMID:7840649)
- Homo sapiens (Human): EPHX2, Bifunctional epoxide hydrolase 2 (P34913; physiological direction left-to-right; by similarity)
- Rattus norvegicus (Rat): Ephx2, Bifunctional epoxide hydrolase 2 (P80299; physiological direction left-to-right; by similarity)

Literature: PMID:7840649
